tacr1a (ZFIN:ZDB-GENE-060526-185)
Organism: Danio rerio
Type: Gene Ontology causal activity model

Annotated activities:
- tacr1a acts causally upstream of or within cellular response to cocaine [direct assay: PMID 23256992]